AminoAcids MetPolyamineMetabolism in an unnamed organism
Subsystem of plata_orig_xml (BioModels MODEL2408040005), a genome-scale metabolic model of an unnamed organism. It holds 25 reactions and 14 genes.

reaction | equation | compartment | EC | gene rule | PMID
Ornithine decarboxylase | H + Ornithine => CO2 + Putrescine | cytoplasm | 4.1.1.17 | PF10_0322 | -
spermidine synthase | S_Adenosylmethioninamine + Putrescine => 5_Methylthioadenosine + H + Spermidine | cytoplasm | 2.5.1.16 | PF11_0301 | -
adenosine deaminase | 5_Methylthioadenosine + H2O + H => 5_methylthioinosine + Ammonium | cytoplasm | 3.5.4.4 | PF10_0289 | -
purine-nucleoside phosphorylase | 5_methylthioinosine + Phosphate => 5 methylthio d ribose 1 phosphate + Hypoxanthine | cytoplasm | 2.4.2.1 | PFE0660c | -
MET SLV | 5 methylthio d ribose 1 phosphate => L_Methionine | cytoplasm | - | - | -
methionine adenosyltransferase | ATP + H2O + L_Methionine => S Adenosyl L methionine + Phosphate + Diphosphate | cytoplasm | 2.5.1.6 | PFI1090w | -
Adenosylmethionine decarboxylase | S Adenosyl L methionine + H => S_Adenosylmethioninamine + CO2 | cytoplasm | 4.1.1.50 | PF10_0322 | -
SPMS2 | S_Adenosylmethioninamine + Spermidine => 5_Methylthioadenosine + H + sperm | cytoplasm | 2.5.1.16 | PF11_0301 | -
S-adenosylmethione:2-demthylmenaquinole methyltransferase (menaquinone 8) | 2 Demethylmenaquinol 8 + S Adenosyl L methionine => S Adenosyl L homocysteine + H + Menaquinol_8 | cytoplasm | 2.1.1.163 | PFE1115c | -
adenosylhomocysteinase | S Adenosyl L homocysteine + H2O => Adenosine + L_Homocysteine | cytoplasm | 3.3.1.1 | PFE1050w | -
adenosine deaminase | Adenosine + H2O + H => Inosine + Ammonium | cytoplasm | 3.5.4.4 | PF10_0289 | -
purine-nucleoside phosphorylase | Inosine + Phosphate <=> Hypoxanthine + alpha D Ribose 1 phosphate | cytoplasm | 2.4.2.1 | PFE0660c | -
purine-nucleoside phosphorylase | Deoxyinosine + Phosphate <=> 2 Deoxy D ribose 1 phosphate + Hypoxanthine | cytoplasm | 2.4.2.1 | PFE0660c | -
purine-nucleoside phosphorylase | Deoxyadenosine + Phosphate <=> 2 Deoxy D ribose 1 phosphate + Adenine | cytoplasm | 2.4.2.1 | PFE0660c | -
purine-nucleoside phosphorylase | Deoxyguanosine + Phosphate <=> 2 Deoxy D ribose 1 phosphate + Guanine | cytoplasm | 2.4.2.1 | PFE0660c | -
purine-nucleoside phosphorylase | Guanosine + Phosphate <=> Guanine + alpha D Ribose 1 phosphate | cytoplasm | 2.4.2.1 | PFE0660c | -
purine-nucleoside phosphorylase | Adenosine + Phosphate <=> Adenine + alpha D Ribose 1 phosphate | cytoplasm | 2.4.2.1 | PFE0660c | -
purine-nucleoside phosphorylase | Phosphate + Xanthosine <=> alpha D Ribose 1 phosphate + Xanthine | cytoplasm | 2.4.2.1 | PFE0660c | -
HMT | S Adenosyl L methionine + L_Homocysteine => 2 L_Methionine | cytoplasm | 2.1.1.10 | PFL1625w | -
2.1.1.12 | S Adenosyl L methionine + L_Methionine => S Adenosyl L homocysteine + mmet | cytoplasm | 2.1.1.12 | PF10_0197 | -
Methionyl-tRNA synthetase | ATP + L_Methionine + tRNA_Met => AMP + L Methionyl tRNA Met + Diphosphate | cytoplasm | 6.1.1.10 | (PF10_0053) or (PF10_0340) | -
methionyl-tRNA formyltransferase | 10_Formyltetrahydrofolate + L Methionyl tRNA Met => N Formylmethionyl tRNA + H + 5 6 7 8 Tetrahydrofolate | cytoplasm | 2.1.2.9 | MAL13P1_67 | -
formylmethionine deformylase | N Formyl L methionine + H2O => Formate + L_Methionine | cytoplasm | 3.5.1.31 | PFI0380c | -
adenosine deaminase | Deoxyadenosine + H2O + H => Deoxyinosine + Ammonium | cytoplasm | 3.5.4.4 | PF10_0289 | -
ORNCT | Carbamoyl_phosphate + Ornithine => Phosphate + citrul | cytoplasm | 2.1.3.3 | MAL13P1_221 | -

Genes: PF10_0322, PFE1050w, PFE1115c, PFI1090w, PF11_0301, MAL13P1_67, PFI0380c, PF10_0289, PFE0660c, PFL1625w, MAL13P1_221, PF10_0197, PF10_0053, PF10_0340